CIMIP1 (Homo sapiens): relations recorded in Comparative Toxicogenomics Database

CIMIP1 is affected by benzo[a]pyrene [PMID 27901495]; methotrexate [PMID 24449571].